phycobiliprotein cysteine-84 phycobilin lyase
Rhea reaction RHEA:45496

Enzyme classification: EC 4.4.1.29, phycobiliprotein cysteine-84 phycobilin lyase
Equation: phycocyanobilin-L-cysteinyl(84)-[allophycocyanin alpha-subunit] = apo-L-cysteinyl(84)-[allophycocyanin alpha-subunit] + (2R,3E)-phycocyanobilin
Left side:
- phycocyanobilin-L-cysteinyl(84)-[allophycocyanin alpha-subunit]: GENERIC:11241; reactive part S-3-[(2R)-phycocyanobilin]-L-cysteine residue (CHEBI:85280, position 84)
Right side:
- apo-L-cysteinyl(84)-[allophycocyanin alpha-subunit]: GENERIC:11230; reactive part L-cysteine residue (CHEBI:29950, position 84)
- (2R,3E)-phycocyanobilin [(3E)-phycocyanobilin(2−)]: CHEBI:85275; formula C33H36N4O6, charge -2; SMILES C/C=C1C(=C/C2=N/C(=C\c3[nH]c(/C=C4\NC(=O)C(CC)=C4C)c(C)c3CCC(=O)[O-])C(CCC(=O)[O-])=C2C)/NC(=O)[C@@H]/1C
Reaction SMILES (left to right): *N[C@@H](CS[C@@H](C)[C@@]1([H])/C(=C/C2=N/C(=C\C3=C(CCC(=O)[O-])C(C)=C(/C=C4\NC(=O)C(CC)=C4C)N3)C(CCC(=O)[O-])=C2C)NC(=O)[C@@H]1C)C(*)=O>>*N[C@@H](CS)C(*)=O.C/C=C1C(=C/C2=N/C(=C\C3=C(CCC(=O)[O-])C(C)=C(/C=C4\NC(=O)C(CC)=C4C)N3)C(CCC(=O)[O-])=C2C)/NC(=O)[C@@H]/1C
Status: approved, chemically balanced.
Cross-references: MetaCyc RXN-15996
Comment: The position Cys84 refers to the Anabaena sp. protein. In other organisms the number can vary slightly.

Enzymes curated in Swiss-Prot (9 proteins, 7 organisms):
- Nostoc sp. (strain PCC 7120 / SAG 25.82 / UTEX 2576): cpcS1, Phycocyanobilin lyase CpcS 1 (Q8YZ70; physiological direction right-to-left; experimental; PMID:17726096)
- Picosynechococcus sp. (strain ATCC 27264 / PCC 7002 / PR-6) (Agmenellum quadruplicatum): cpcS1, Phycocyanobilin lyase subunit CpcS (A8HTM2; physiological direction right-to-left; experimental; PMID:18199753, PMID:20228104); cpcU, Phycocyanobilin lyase subunit CpcU (A8HTN2; physiological direction right-to-left; experimental; PMID:18199753, PMID:20228104)
- Gracilaria tenuistipitata var. liui (Red alga): cpcS, Chromophore lyase CpcS/CpeS homolog (Q6B8Q1; curator inference)
- Paulinella chromatophora (Freshwater filose amoeba): cpcS1, Chromophore lyase CpcS 1 (B1X3S1; curator inference; PMID:18356055); cpcS2, Chromophore lyase CpcS 2 (B1X559; curator inference; PMID:18356055)
- Porphyra purpurea (Red seaweed) (Ulva purpurea): cpcS, Chromophore lyase CpcS/CpeS homolog (P51235; curator inference)
- Pyropia yezoensis (Susabi-nori) (Porphyra yezoensis): cpcS, Chromophore lyase CpcS/CpeS homolog (Q1XDQ2; curator inference)
- Thermosynechococcus vestitus (strain NIES-2133 / IAM M-273 / BP-1): cpcS, Phycocyanobilin lyase CpcS (Q8DI91; physiological direction right-to-left; curator inference; PMID:24215428)

Literature: PMID:16452471, PMID:18199753, PMID:19864423, PMID:17726096
